Pathway figure: Epigenetic Regulation of Chondrocytes and Subchondral Bone in Osteoarthritis
Paper: Epigenetic Regulation of Chondrocytes and Subchondral Bone in Osteoarthritis. Hope C. Ball, et al. Life (Basel). 2022 Apr;12(4):582. PMC9030470, F3
Possible Homo sapiens genes, matched automatically to the figure's text: PRC1, RYBP, RBBP7, RBBP4, ME3
Possible Mus musculus genes, matched automatically to the figure's text: Prc1, Bmi1, H3, Rybp, Rbbp7, Rbbp4, Ezh1, Ezh2, Me3, Suz12, Eed

Caption: Polycomb Group Complexes (PRCs) in OA: Polycomb repressive complex 1 (PRC1) and Polycomb repressive complex 2 (PRC2) are protein complexes that contribute to chromatin compaction to regulate development, cell proliferation, and differentiation. In OA, dysregulation of PRCs contributes to increased inflammation and aberrant Wnt pathway signaling activation, resulting in premature chondrocytes differentiation and accelerated chondrocyte hypertrophy differentiation.
